Reaction: caffeoyl-CoA:pelargonidin 3,5-di-beta-D-glucoside 6''-O-acyltransferase
KEGG reaction R07876

Equation:
Pelargonin + Caffeoyl-CoA <=> Pelargonidin 3-O-(6-caffeoyl-beta-D-glucoside) 5-O-beta-D-glucoside + CoA

Compounds:
CoA (C00010, C21H36N7O16P3S)
Caffeoyl-CoA (C00323, C30H42N7O19P3S)
Pelargonin (C08725, C27H31O15)
Pelargonidin 3-O-(6-caffeoyl-beta-D-glucoside) 5-O-beta-D-glucoside (C12640, C36H37O18)

Substrate-product pairs:
CoA / Caffeoyl-CoA (RC00004)
Pelargonin / Pelargonidin 3-O-(6-caffeoyl-beta-D-glucoside) 5-O-beta-D-glucoside (RC00041)

Pathways:
Anthocyanin biosynthesis (map00942)

Enzymes:
anthocyanidin 3-O-glucoside 6''-O-acyltransferase (EC 2.3.1.215)

Orthologs:
anthocyanidin 3-O-glucoside 6''-O-acyltransferase (K21383)
